Organism: Homo sapiens
Category: Metabolite Pathway / Drug Action

Steps:
1. Coagulation factor V (F5) => Coagulation factor V (F5) (the change is not specified); catalysed by Prothrombin (F2); EC 3.4.21.5; in Extracellular Space
2. Coagulation factor VIII (F8) => Coagulation factor VIII (F8) (the change is not specified); catalysed by Prothrombin (F2); EC 3.4.21.5; in Extracellular Space
3. Coagulation factor X (F10) => Coagulation factor X (F10) (the change is not specified); catalysed by Tenase complex (F8, F9), Tissue factor:Coagulation factor VIIa (F7, F3); EC 3.4.21.22; in Extracellular Space
4. Prothrombin (F2) => Prothrombin (F2) (the change is not specified); in Extracellular Space
5. Coagulation factor XI (F11) => Coagulation factor XI (F11) (the change is not specified); catalysed by Coagulation factor XII (F12); EC 3.4.21.38
6. Coagulation factor IX (F9) => Coagulation factor IX (F9) (the change is not specified); catalysed by Coagulation factor XI (F11); EC 3.4.21.27; in Extracellular Space
7. Plasminogen (PLG) => Plasminogen (PLG) (the change is not specified); catalysed by Tissue-type plasminogen activator (PLAT); EC 3.4.21.68; in Extracellular Space
8. Fibrinogen (FGA, FGB, FGG) => Fibrin (loose) (FGA, FGB, FGG); catalysed by Prothrombin (F2); EC 3.4.21.5; in Extracellular Space
9. Fibrin (loose) (FGA, FGB, FGG) => Fibrin (mesh) (FGA, FGB, FGG); catalysed by Coagulation factor XIIIa (F13B, F13A1); EC 2.3.2.13; in Extracellular Space
10. Fibrin (mesh) (FGA, FGB, FGG) => Fibrin degradation products (FGA, FGB, FGG); catalysed by Plasminogen (PLG); EC 3.4.21.7; in Extracellular Space
11. Precursors of Prothrombin and coagulation factors VII, IX, ad X (F2) => Prothrombin and coagulation factors VII, IX and X (F2); catalysed by Vitamin K-dependent gamma-carboxylase (GGCX); EC 4.1.1.90; in Extracellular Space
12. Transport: Prothrombin and coagulation factors VII, IX and X (F2) => Prothrombin and coagulation factors VII, IX and X (F2)
13. Vitamin K1 2,3-epoxide => Reduced Vitamin K (phylloquinone); catalysed by Vitamin K epoxide reductase complex subunit 1 (VKORC1); EC 1.1.4.1
14. Reduced Vitamin K (phylloquinone) => Vitamin K1 2,3-epoxide; catalysed by Vitamin K-dependent gamma-carboxylase (GGCX); EC 4.1.1.90

Regulation:
Activation (+): Collagen alpha-1(I) chain (COL1A1) [Extracellular Space]; Coagulation factor XII (F12) [Extracellular Space]; XII activated to XIIa by Collagen
Activation (+): Coagulation factor XII (F12) [Extracellular Space]; XII activated to XIIa by Plasma kallikrein; Plasma kallikrein (KLKB1) [Extracellular Space]
Activation (+): Coagulation factor XII (F12) [Extracellular Space]; Plasma prekallikrein activated to Plasma kallikrein by XIIa; Plasma kallikrein (KLKB1) [Extracellular Space]; Plasma kallikrein (KLKB1)
Inhibition (-): Phenprocoumon [Endoplasmic Reticulum Membrane]; Phenprocoumon inhibition of Vitamin K epoxide reductase complex subunit 1; Vitamin K epoxide reductase complex subunit 1 (VKORC1) [Endoplasmic Reticulum Membrane]
Activation (+): Coagulation factor XIII B chain (F13B); Coagulation factor XIIIa (F13B, F13A1); Coagulation factor XIII A chain (F13A1); Coagulation factor XIII A and B activate to Coagulation factor XIIIa
Activation (+): Tissue factor:Coagulation factor VIIa (F7, F3); Coagulation factor VII (F7); Tissue factor (F3); Activate Coagulatin factor VII to VIIa by binding to Tissue Factor

Linked pathways:
XII activated to XIIa by Collagen; XII activated to XIIa by Plasma kallikrein; Plasma prekallikrein activated to Plasma kallikrein by XIIa; Activate Coagulatin factor VII to VIIa by binding to Tissue Factor; Coagulation factor XIII A and B activate to Coagulation factor XIIIa; Phenprocoumon inhibition of Vitamin K epoxide reductase complex subunit 1

Proteins:
Coagulation factor V (F5, P12259); Fibrinogen gamma chain (FGG, P02679); Coagulation factor VIII (F8, P00451); Coagulation factor IX (F9, P00740); Tissue factor (F3, P13726); Collagen alpha-1(I) chain (COL1A1, P02452); Plasminogen (PLG, P00747); Coagulation factor X (F10, P00742); Vitamin K epoxide reductase complex subunit 1 (VKORC1, Q9BQB6); Coagulation factor VII (F7, P08709); Coagulation factor XII (F12, P00748); Coagulation factor XIII A chain (F13A1, P00488); Precursors of Prothrombin and coagulation factors VII, IX, ad X (F2, P00734); Prothrombin and coagulation factors VII, IX and X (F2, P00734); Coagulation factor XI (F11, P03951); Prothrombin (F2, P00734); Plasma kallikrein (KLKB1, P03952); Tissue-type plasminogen activator (PLAT, P00750); Coagulation factor XIII B chain (F13B, P05160); Fibrinogen alpha chain (FGA, P02671); Fibrinogen beta chain (FGB, P02675); Vitamin K-dependent gamma-carboxylase (GGCX, P38435)

Metabolites:
Phenprocoumon; Reduced Vitamin K (phylloquinone); Vitamin K1 2,3-epoxide

Description:
Phenprocoumon is an anticoagulant that inhibits the liver enzyme vitamin K reductase. This leads to the depletion of the reduced form of vitamin K (vitamin KH2). As vitamin K is a cofactor for the gamma-carboxylation and subsequent activation of the vitamin K-dependent coagulation factors (II, VII, IX, and X), this ultimately results in reduced cleavage of fibrinogen into fibrin and decreased coagulability of the blood.

References:
PMID 18520712, PMID 12173205, PMID 14765194, PMID 20946155, PMID 14765195, PMID 2888762, PMID 15372022, PMID 3754331, PMID 9443882, PMID 2843432, PMID 2339700, PMID 3521732, PMID 11031105, PMID 14702039, PMID 6959130

Pathway: Phenprocoumon Action Pathway (SMP0000271, PW000314)